References for The Pecanex-like Protein 2 (PCNX2) Family (TC 9.A.80)

Naveed, M., K. Imran, A. Mushtaq, A.S. Mumtaz, H.A. Janjua, and N. Khalid. (2018). functional and tumor suppressor role of hypothetical protein PCNXL2 with regulation of the Notch signaling pathway. RSC Adv 8: 21414-21430.